homospermidine biosynthesis I

Source: MetaCyc pathway diagram

Identifier: PWY-5907

Processes:
1. spermidine + putrescine => propane-1,3-diamine + sym-homospermidine
   catalysed by: homospermidine synthase; deoxyhypusine synthase
